EC 3.1.1.92: 4-sulfomuconolactone hydrolase (BRENDA)
KEGG pathways: Aminobenzoate degradation; Microbial metabolism in diverse environments
MetaCyc pathways: 4-sulfocatechol degradation

Halak, S.; Basta, T.; Bürger, S.; Contzen, M.; Wray, V.; Pieper, D.H.;, Stolz, A. 4-sulfomuconolactone hydrolases from Hydrogenophaga intermedia S1 and Agrobacterium radiobacter S2 (2007), J. Bacteriol., 189, 6998-7006.
Organisms: Agrobacterium tumefaciens, Agrobacterium tumefaciens DSM Z 5681, Hydrogenophaga intermedia, Hydrogenophaga intermedia DSM Z 5680
Protein: A6XIG7 [Agrobacterium tumefaciens, Agrobacterium tumefaciens DSM Z 5681]; A6XIG6 [Hydrogenophaga intermedia, Hydrogenophaga intermedia DSM Z 5680]
Substrates and products: 4-sulfomuconolactone + H2O -> maleylacetate + sulfite [Hydrogenophaga intermedia, Agrobacterium tumefaciens, Hydrogenophaga intermedia DSM Z 5680, Agrobacterium tumefaciens DSM Z 5681]
Metals and ions: Zn2+ (0.6 mol of Zn2+ per mol of enzyme) [Hydrogenophaga intermedia]
KM: 0.34 mM for 4-sulfomuconolactone (pH 8.0, temperature not specified in the publication) [Agrobacterium tumefaciens]; 1.9 mM for 4-sulfomuconolactone (pH 8.0, temperature not specified in the publication) [Hydrogenophaga intermedia]
kcat: 6.7 s-1 for 4-sulfomuconolactone (pH 8.0, temperature not specified in the publication) [Agrobacterium tumefaciens]; 45 s-1 for 4-sulfomuconolactone (pH 8.0, temperature not specified in the publication) [Hydrogenophaga intermedia]
kcat/KM: 20 mM-1 s-1 for 4-sulfomuconolactone (pH 8.0, temperature not specified in the publication) [Agrobacterium tumefaciens]; 23 mM-1 s-1 for 4-sulfomuconolactone (pH 8.0, temperature not specified in the publication) [Hydrogenophaga intermedia]
Specific activity: 12.6 µmol/min/mg (pH 8.0, temperature not specified in the publication) [Agrobacterium tumefaciens]; 79 µmol/min/mg (pH 8.0, temperature not specified in the publication) [Hydrogenophaga intermedia]
Cloning: expressed in Escherichia coli [Hydrogenophaga intermedia, Agrobacterium tumefaciens]